Organism: Homo sapiens

Regulation collected from pathway and interaction resources:
FOXP3 (Forkhead box protein P3) regulates transcription of [this gene product] [HTRIdb; PMID 20554955]

Intercellular roles and location: intracellular, transmembrane, transmembrane predicted

Target: TOMM20L
Identifier: Q6UXN7
Protein name: TOMM20-like protein 1